A compound

Properties:
- Formula: C5H11NS2
- Exact mass: 149.0333
- Mol weight: 149.2775

Name of this compound: Nereistoxin
KEGG compound C11474
Also called: NTX

Cross-references:
- CAS: 1631-58-9
- PubChem: 13644
- ChEBI: 7521
- NIKKAJI: J12.471K
